Vmn2r116 (MGI:MGI:3646674)
Organism: Mus musculus
Type: Gene Ontology causal activity model

Annotated activities:
- Vmn2r116 acts causally upstream of or within positive regulation of female receptivity [PMID 20596023]
- Vmn2r116 has pheromone receptor activity [PMID 20596023]